Curated chemical-gene interactions, Comparative Toxicogenomics Database
Organism: Eisenia fetida

Interactions in context:
- the compound results in increased phosphorylation of and results in decreased activity of ACHE protein (PMID 17705652)
- pralidoxime inhibits the reaction [the compound results in increased phosphorylation of and results in decreased activity of ACHE protein] (PMID 17705652)

Compound: O,O-diethyl O-3,5,6-trichloro-2-pyridyl phosphate (MeSH C009618)
